Reaction: NADH + Tetrapolyphosphate <-> NADPH + Triphosphate (SABIO-RK)

Micrococcus luteus: NADH kinase (EC 2.7.1.86), Q8VUL9. Source: Molecular conversion of NAD kinase to NADH kinase through single amino acid residue substitution (PMID 15855156).
  - NADH + Tetrapolyphosphate => NADPH + Triphosphate; rate law Michaelis-Menten; recombinant; pH 7, 37 °C; Vmax 4.967e-05 ± 1.683e-06 mol s^-1 g^-1, concentration(unknown compound) 0.004 mg/ml, Km(NADH) 0.00035 ± 9e-06 M, concentration(Tetrapolyphosphate) 0.005 M
  - NADH + Tetrapolyphosphate => NADPH + Triphosphate; rate law Michaelis-Menten; recombinant; pH 7, 37 °C; Vmax 5.667e-05 ± 2.8e-06 mol s^-1 g^-1, Km(Tetrapolyphosphate) 0.00058 ± 2e-05 M, concentration(unknown compound) 0.004 mg/ml, concentration(NADH) 0.0025 M
  - NADH + Tetrapolyphosphate => Triphosphate + NADPH; concentration(Enzyme) 0.03 mg/ml, Vmax 1.133e-05 ± 4.167e-07 mol s^-1 g^-1, Km(Tetrapolyphosphate) 0.00064 ± 2.3e-05 M, concentration(NADH) 0.0025 M
  - Tetrapolyphosphate + NADH => Triphosphate + NADPH; concentration(Enzyme) 0.03 mg/ml, Vmax 1.2e-05 ± 5.5e-07 mol s^-1 g^-1, concentration(Tetrapolyphosphate) 0.005 M, Km(NADH) 0.00045 ± 1.3e-05 M